Regulator: SOX5 (SRY-box transcription factor 5)
Species: Homo sapiens
Database: CollecTRI2
Regulator class: DNA-binding transcription factor
Content: signed links from curated resources and from text mining of abstracts (ExTRI2); counts in brackets are statements of an increase or a decrease

Activated targets (41):
- PTHLH (parathyroid hormone like hormone): ExTRI2, GEREDB, NTNU Curated (3 up, 0 down); PMID 19759178
- AKT1 (AKT serine/threonine kinase 1): ExTRI2; PMID 37517381
- SLC2A4 (solute carrier family 2 member 4): ExTRI2; PMID 31325096
- CTNNB1 (catenin beta 1): ExTRI2; PMID 24418753
- TFAP2A (transcription factor AP-2 alpha): ExTRI2; PMID 32423805
- EZH2 (enhancer of zeste 2 polycomb repressive complex 2 subunit): ExTRI2 (3 up, 0 down); PMID 30854049, 35468879
- NFKBIB (NFKB inhibitor beta): ExTRI2, NTNU Curated (2 up, 0 down); PMID 12475944
- DNMT1 (DNA methyltransferase 1): ExTRI2; PMID 35880568
- MIR140 (microRNA 140): ExTRI2; PMID 22547066
- GSN (gelsolin): ExTRI2; PMID 29499929
- FAS (Fas cell surface death receptor): ExTRI2; PMID 32423805
- PPARG (peroxisome proliferator activated receptor gamma): ExTRI2; PMID 32423805
- ST6GAL2 (ST6 beta-galactoside alpha-2,6-sialyltransferase 2): ExTRI2, GEREDB (2 up, 0 down); PMID 19768537
- S100B (S100 calcium binding protein B): ExTRI2; PMID 25152033
- SNHG12 (small nucleolar RNA host gene 12): ExTRI2; PMID 29499929
- GDF5 (growth differentiation factor 5): ExTRI2; PMID 20206616
- S100A1 (S100 calcium binding protein A1): ExTRI2; PMID 25152033
- MIR449A (microRNA 449a): ExTRI2; PMID 22570483
- DPYSL5 (dihydropyrimidinase like 5): ExTRI2 (3 up, 0 down); PMID 28864883
- SPAG6 (sperm associated antigen 6): ExTRI2, TRRUST, NTNU Curated; PMID 20668334
- VEGFA (vascular endothelial growth factor A): ExTRI2 (3 up, 0 down); PMID 30254466, 32949698
- TWIST1 (twist family bHLH transcription factor 1): ExTRI2, NTNU Curated (7 up, 0 down); PMID 24607904, 25572815, 29123266, 32461589, 30551470
- COMP (cartilage oligomeric matrix protein): ExTRI2, GEREDB, NTNU Curated (6 up, 0 down); PMID 17485346
- CATSPER1 (cation channel sperm associated 1): ExTRI2, NTNU Curated (2 up, 0 down); PMID 25101494
- MATN1 (matrilin 1): NTNU Curated (2 up, 0 down); PMID 23860260
- SOX8 (SRY-box transcription factor 8): ExTRI2; PMID 24449344
- HAPLN1 (hyaluronan and proteoglycan link protein 1): ExTRI2; PMID 15456769
- CACNA1S (calcium voltage-gated channel subunit alpha1 S): ExTRI2; PMID 11956331
- MMP9 (matrix metallopeptidase 9): ExTRI2 (3 up, 0 down); PMID 29706965
- IGF1 (insulin like growth factor 1): ExTRI2 (2 up, 0 down); PMID 27271280, 22215151
- DCTN6 (dynactin subunit 6): ExTRI2; PMID 24418753
- RORC (RAR related orphan receptor C): ExTRI2; PMID 35916034
- CDH2 (cadherin 2): ExTRI2, NTNU Curated (3 up, 0 down); PMID 24607904, 30551470
- FN1 (fibronectin 1): ExTRI2, NTNU Curated (3 up, 0 down); PMID 24607904, 21330457
- COL2A1 (collagen type II alpha 1 chain): ExTRI2, SIGNOR, GEREDB, NTNU Curated (12 up, 0 down); PMID 10980415, 9755172, 16465043, 20181744, 18390577, 18559420, 27310669, 22547066 and 3 more
- HMGB2 (high mobility group box 2): ExTRI2; PMID 37832549
- KLF4 (KLF transcription factor 4): ExTRI2; PMID 29890823
- ACAN (aggrecan): ExTRI2, NTNU Curated (6 up, 0 down); PMID 21262861, 18559420, 22547066, 35416346, 24421874, 10980415
- SOX9 (SRY-box transcription factor 9): ExTRI2 (3 up, 1 down); PMID 25940622, 34520801, 21173167, 17360815
- VIM (vimentin): ExTRI2 (2 up, 0 down); PMID 24607904, 30551470
- TNFSF11 (TNF superfamily member 11): ExTRI2, CytReg (6 up, 0 down); PMID 27550416, 20533289

Repressed targets (10):
- LRP6 (LDL receptor related protein 6): ExTRI2 (1 up, 1 down); PMID 34520801
- DMRT1 (doublesex and mab-3 related transcription factor 1): NTNU Curated; PMID 15981199
- FEZF2 (FEZ family zinc finger 2): ExTRI2; PMID 18840685
- SPARC (secreted protein acidic and cysteine rich): ExTRI2, NTNU Curated (0 up, 7 down); PMID 18085523
- RUNX2 (RUNX family transcription factor 2): ExTRI2, Pavlidis2021 (2 up, 1 down); PMID 24692107, 25445168, 29890823
- MITF (melanocyte inducing transcription factor): ExTRI2 (0 up, 2 down); PMID 26927636, 27347933
- SP7 (Sp7 transcription factor): ExTRI2; PMID 29890823
- ALPP (alkaline phosphatase, placental): ExTRI2; PMID 29890823
- CDH1 (cadherin 1): ExTRI2, NTNU Curated (0 up, 2 down); PMID 24607904
- MNDA (myeloid cell nuclear differentiation antigen): ExTRI2; PMID 18636074

Targets with no sign in the literature, given a positive sign by the database's default rules (28):
- ADM (adrenomedullin): ExTRI2; PMID 35534828
- ANLN (anillin, actin binding protein): ExTRI2; PMID 29324665
- B4GALT1 (beta-1,4-galactosyltransferase 1): ExTRI2; PMID 26315939
- BMP1 (bone morphogenetic protein 1): ExTRI2; PMID 25453832
- CBLN2 (cerebellin 2 precursor): ExTRI2; PMID 34599306
- CCL2 (C-C motif chemokine ligand 2): ExTRI2; PMID 29706965
- CCL4 (C-C motif chemokine ligand 4): ExTRI2; PMID 29706965
- CCR2 (C-C motif chemokine receptor 2): ExTRI2; PMID 29706965
- CCR5 (C-C motif chemokine receptor 5): ExTRI2; PMID 29706965
- CDKN1B (cyclin dependent kinase inhibitor 1B): ExTRI2; PMID 19219070
- CLDN5 (claudin 5): ExTRI2; PMID 28185956
- CYP19A1 (cytochrome P450 family 19 subfamily A member 1): NTNU Curated; PMID 24865234
- FOXA1 (forkhead box A1): ExTRI2; PMID 25071007
- GNAQ (G protein subunit alpha q): ExTRI2; PMID 29324665
- IGHD (immunoglobulin heavy constant delta): ExTRI2; PMID 26115875
- IL6 (interleukin 6): ExTRI2; PMID 29706965
- KIF11 (kinesin family member 11): ExTRI2; PMID 29324665
- KRTAP15-1 (keratin associated protein 15-1): ExTRI2; PMID 10446281
- NEDD4L (NEDD4 like E3 ubiquitin protein ligase): ExTRI2; PMID 29324665
- NPPB (natriuretic peptide B): ExTRI2; PMID 24421874
- OCLN (occludin): ExTRI2; PMID 28185956
- PBX3 (PBX homeobox 3): ExTRI2; PMID 29324665
- PDGFRA (platelet derived growth factor receptor alpha): ExTRI2; PMID 30654933
- RBM38 (RNA binding motif protein 38): ExTRI2; PMID 26046131
- RRAGD (Ras related GTP binding D): ExTRI2; PMID 35534828
- SNAI1 (snail family transcriptional repressor 1): ExTRI2; PMID 28365963
- TJP1 (tight junction protein 1): ExTRI2; PMID 28185956
- TNF (tumor necrosis factor): ExTRI2; PMID 29706965
